Relations of Homo sapiens CPNE7 in Comparative Toxicogenomics Database, through Pathway Commons

CPNE7 is affected by 1,1,1-Trichloro-2-(o-chlorophenyl)-2-(p-chlorophenyl)ethane [PMID 18204070]; 17beta-estradiol [PMID 31614463]; Aflatoxin B2 alpha [PMID 30157460]; Arsenic [PMID 25304211]; Resveratrol [PMID 23557933]; aristolochic acid A [PMID 33212167]; benzo[a]pyrene [PMID 27901495]; bisphenol A [PMID 31601247, 33376534]; cyclosporin A [PMID 27989131]; dexamethasone [PMID 25047013]; diazinon [PMID 22964155]; ethylparaben [PMID 37690743]; fulvestrant [PMID 31601247]; hydrogen peroxide [PMID 32949572]; lead(0) [PMID 28903495]; triclosan [PMID 30510588].